PLDBETA1, phospholipase D beta 1 (Arabidopsis thaliana)
=======================================================

Lipid-related gene in the LIPID MAPS Proteome Database (LMP010872). Gene ID 818802. UniProt P93733.

Synonyms: PHOSPHOLIPASE D; phospholipase D beta 1; PLDBETA; PLDBETA1; T6D20.10; T6D20_10
Alternate names: phospholipase D beta 1
EC Number: 3.1.4.4
Summary: phospholipase D (PLDbeta)
Catalytic Activity: A phosphatidylcholine + H(2)O = choline + a phosphatidate.
Cofactor: Name=Ca(2+); Xref=ChEBI:CHEBI:29108; Note=Ca(2+). Requires micromolar level (PIP2-dependent).;
Enzyme Regulation: Inhibited by neomycin.
Function: Hydrolyzes glycerol-phospholipids at the terminal phosphodiesteric bond. Plays an important role in various cellular processes, including phytohormone action, vesicular trafficking, secretion, cytoskeletal arrangement, meiosis, tumor promotion, pathogenesis, membrane deterioration and senescence. Can use phosphatidylserine or N-acylphosphatidylethanolamine as substrates.
Induction: Activated by wounding, methyl jasmonate, heavy metal, osmotic and salt stresses.
Similarity: Belongs to the phospholipase D family. C2-PLD subfamily. {ECO:0000305}.
Similarity: Contains 1 C2 domain. {ECO:0000255 PROSITE- ProRule:PRU00041}.
Similarity: Contains 2 PLD phosphodiesterase domains. {ECO:0000255 PROSITE-ProRule:PRU00153}.
Subcellular Location: Cytoplasm {ECO:0000250}. Membrane {ECO:0000250}; Peripheral membrane protein {ECO:0000250}.
Tissue Specificity: Expressed in stems, and to a lower amount in leaves, flowers and siliques.
KEGG pathways: Endocytosis; Ether lipid metabolism; Glycerophospholipid metabolism
Reactome pathways: Synthesis of PG
GO function: N-acylphosphatidylethanolamine-specific phospholipase D activity (IEA); phosphatidylinositol-4,5-bisphosphate binding (IDA); phospholipase D activity (IDA)
GO process: defense response to bacterium, incompatible interaction (IEP); lipid catabolic process (IEA); response to cadmium ion (IEP)
GO component: cytoplasm (IEA); membrane (IEA); plasmodesma (IDA)
Domains: C2 domain; Phospholipase D family; Phospholipase D, C-terminal; Phospholipase D/Transphosphatidylase